mml-miR-150-5p
Macaca mulatta, miRTarBase

Content: experimentally tested microRNA to target interactions; genes are those of the organism named

Repressed targets with strong evidence (1):
- IRAK1 (interleukin 1 receptor associated kinase 1): Flow, Immunoprecipitaion, Luciferase reporter assay, qRT-PCR, Western blot (site GGAGGCUGGCGCAUGUUGGGAGG, UGUAAUCCCAGCACUUUGGGAGG); PMID 26937033
